Relations of Homo sapiens MIR548C in Comparative Toxicogenomics Database, through Pathway Commons

MIR548C is affected by Silver [PMID 24974767].